Text mining of the figure suggests these Homo sapiens genes: MSC, FGF2, BMP4, EGF, F12, BMP7, CTNNB1, TBX6, MESP2, FST, MESP1, MEOX1, MSGN1, DLL1, EZH2, TAL1, GATA4, KDR, HAND1, FOXF1, HAND2, KDM4B
Text mining of the figure suggests these Mus musculus genes: Ps, Msc, vc, Fgf2, Bmp4, Egf, F12, Bmp7, sb, cdm, Ctnnb1, Tbx6, Mesp2, Fst, Mesp1, Meox1, Msgn1, Dll1, Ezh2, Gdf6, Tal1, Gata4, Kdr, Hand1, Foxf1, Hand2, Kdm4b

Caption: Derivation of MSCs from hPSCs via mesoderm intermediate lineage. A Schematic representation of the stepwise differentiation protocols. B Key signaling pathways regulating each stage of the differentiation process. Y Y-27632, CHIR CHIR99021, VC ascorbate, SB SB431542, CDM chemically defined medium, the specific composition of CDM is detailed in the reference [42]. Graphic software: Microsoft PowerPoint 2013
Paper: From hPSCs to MSCs: differentiation strategies, pathways, and the emergence of common regulatory networks. Shengxian Liang, et al. Cell Mol Biol Lett. 2026;31(NA). PMC13040787, F3
Pathway figure: Derivation of MSCs from hPSCs via mesoderm intermediate lineage
